# Gepotidacin (USAN/INN)
KEGG drug D10878

Properties
Formula: C24H28N6O3
Exact mass: 448.2223
Mol weight: 448.52

Efficacy
Antibacterial

Targets
DNA gyrase
topoisomerase IV

Metabolism
Enzyme: CYP3A4

Class
Metabolizing enzyme substrate
DG01633  CYP3A/CYP3A4 substrate
DG02913  CYP3A4 substrate

Classification
Anatomical Therapeutic Chemical (ATC) classification > J ANTIINFECTIVES FOR SYSTEMIC USE > J01 ANTIBACTERIALS FOR SYSTEMIC USE > J01X OTHER ANTIBACTERIALS > J01XX Other antibacterials > J01XX13 Gepotidacin
Drug groups > Metabolizing enzyme substrate > DG01633  CYP3A/CYP3A4 substrate > DG02913  CYP3A4 substrate > DG01998  Gepotidacin
Antimicrobials > Antibacterials > Nucleic acid synthesis inhibitor > DNA replication inhibitor
Drug metabolizing enzymes and transporters [br08309.html] > Drug metabolizing enzymes

Comment
Triazaacenaphthylene
ATC code: J01XX13
Chemical structure group: DG01998
Product (DG01998): D10879<US>

Cross-references
CAS: 1075236-89-3
PubChem: 328082970
PDB-CCD: JHN[PDBj]
